Vpr-mediated induction of apoptosis by mitochondrial outer membrane permeabilization

Organism: Homo sapiens
Source: Reactome R-HSA-180897

In one model of Vpr mediated induction of apoptosis, Vpr acts directly on the mitochondrial permeability transition pore complex through its interaction with adenine nucleotide translocator (ANT). This interaction promotes the permeabiliztion of the mitochondrial membranes resulting in the release of cytochrome c and apoptosis-inducing factors.
Evidence (PubMed): 10620603

Part of: Interactions of Vpr with host cellular proteins

Steps in order:

Reaction 1: Translocation of Vpr to the mitochondria
VPR [cytosol] => VPR [mitochondrial intermembrane space]
Vpr translocates to the mitochondria.
Evidence (PubMed): 10620603
Leads to: step 2

Reaction 2: Association of Vpr with ANT1
VPR [mitochondrial intermembrane space] + ADP/ATP translocase monomer (generic) [mitochondrial inner membrane] => ANT1:Vpr complex [mitochondrial inner membrane]
Vpr interacts with the PTPC component ANT1. This interaction induces mitochondrial membrane permeabilization and release of cytochrome c and apoptotic factors.
Where:
  ADP/ATP translocase monomer (generic) = any of SLC25A4, SLC25A5, SLC25A6
  ANT1:Vpr complex = complex of VPR, ADP/ATP translocase monomer (generic)
Evidence (PubMed): 10620603
Leads on, in another pathway, to: Release of SMAC (DIABLO) from mitochondria (in Release of apoptotic factors from the mitochondria); Release of Cytochrome c from mitochondria (in Release of apoptotic factors from the mitochondria)

Members (3): SLC25A4, SLC25A5, SLC25A6
HIV-1 M:B_HXB2R genes: vpr